Organism: Pseudomonas aeruginosa PAO1
Source: PAMDB

Proteins
Adenylate kinase (adk, PA3686); Adenylosuccinate synthetase (purA, PA4938); ATP synthase epsilon chain (atpC, PA5553); ATP synthase gamma chain (atpG, PA5555); ATP synthase subunit a (atpB, PA5560); ATP synthase subunit alpha (atpA, PA5556); ATP synthase subunit b (atpF, PA5558); ATP synthase subunit beta (atpD, PA5554); ATP synthase subunit c (atpE, PA5559); ATP synthase subunit delta (atpH, PA5557); Bifunctional purine biosynthesis protein purH (purH, PA4854); Phosphoribosylglycinamide formyltransferase 2 (purT, PA3751); GMP synthase [glutamine-hydrolyzing] (guaA, PA3769); Nucleoside diphosphate kinase (ndk, PA3807); Phosphoribosylaminoimidazole-succinocarboxamide synthase (purC, PA1013); Phosphoribosylformylglycinamidine cyclo-ligase (purM, PA0945)

Metabolites
5'-Phosphoribosyl-N-formylglycinamide; Adenosine diphosphate; Guanosine monophosphate; Coenzyme A; Phosphate; dGTP; Inosinic acid; NADH; dADP; AICAR; Xanthylic acid; L-Aspartic acid; Adenosylcobalamin; Itaconic acid; Water; Pyrophosphate; Triphosphate; Phosphoribosyl pyrophosphate; 2-(Formamido)-N1-(5-phospho-D-ribosyl)acetamidine; 5-amino-1-(5-phospho-D-ribosyl)imidazole-4-carboxylate; Adenosine monophosphate; Hydrogen Ion; Adenosine triphosphate; Hydrogen carbonate; L-Glutamine; SAICAR; NAD; dGDP; 10-Formyltetrahydrofolate; Glycine; N5-Carboxyaminoimidazole ribonucleotide; Fumaric acid; 5-Phosphoribosylamine; Formic acid; Guanosine diphosphate; L-Glutamic acid; 5-Aminoimidazole ribonucleotide; Guanosine triphosphate

Reactions of these enzymes among the pathway's metabolites
1. dGDP + Adenosine triphosphate => Adenosine diphosphate + dGTP + ADP; enzyme: Nucleoside diphosphate kinase (ndk)

Pathway: purine nucleotides de novo biosynthesis